5-butyl-7-chloro-6-hydroxybenzo(c)quinolizinium
organism not stated, Comparative Toxicogenomics Database, MeSH C483198

Interactions in context:
- benzyloxycarbonylleucyl-leucyl-leucine aldehyde affects the reaction [5-butyl-7-chloro-6-hydroxybenzo(c)quinolizinium results in increased activity of CFTR protein mutant form] (PMID 18230692)
- geldanamycin promotes the reaction [5-butyl-7-chloro-6-hydroxybenzo(c)quinolizinium results in increased activity of CFTR protein mutant form] (PMID 18230692)
